G beta:gamma signalling through PI3Kgamma

Organism: Homo sapiens
Source: Reactome R-HSA-392451

PI3K gamma (PI3KG) is a heterodimer consisting of a p110 catalytic subunit associated with a regulatory p101 or p84 subunit. PI3KG is most highly expressed in neutrophils, where the p101 form predominates (approximately 95%). G beta:gamma recruits PI3KG to the plasma membrane, both activating PI3KG and providing access to its substrate PIP2, which is converted to PIP3.
References, PMID: 17916723, 17041586

Parent pathway: G-protein beta:gamma signalling

Steps in order:

Reaction 1: Gbeta:gamma recruits PI3K gamma
Inputs: PI3K gamma [cytosol] + G-protein beta-gamma complex [plasma membrane]
Outputs: G-protein beta-gamma:PI3K gamma [plasma membrane]
G beta:gamma recruits PI3K gamma from the cytosol to the plasma membrane by interacting with the p101 regulatory subunit. G beta:gamma activates PI3Kgamma via interactions with the catalytic p110 subunit.
Where:
  PI3K gamma = complex of PIK3CG, PI3-kinase gamma, regulatory subunit
  PI3-kinase gamma, regulatory subunit = any of PIK3R5, PIK3R6
  G-protein beta-gamma complex = complex of G-protein gamma subunit, GNB
  G-protein gamma subunit = any of GNG2, GNG3, GNG4, GNG5, GNG7, GNG8, GNGT2, GNG10, GNG11, GNG12, GNG13, GNGT1
  GNB = any of GNB1, GNB2, GNB3, GNB4, GNB5
  G-protein beta-gamma:PI3K gamma = complex of PI3K gamma, G-protein beta-gamma complex
References, PMID: 12507995
Follows, from another pathway: Dissociation of the Prostacyclin receptor:Gs complex (in Prostacyclin signalling through prostacyclin receptor); Dissociation of the P2Y purinoceptor 12:Gi complex (in ADP signalling through P2Y purinoceptor 12); Dissociation of the P2Y purinoceptor 1:Gq complex (in ADP signalling through P2Y purinoceptor 1); Thrombin-activated PARs:Gq (active) dissociate (in Thrombin signalling through proteinase activated receptors (PARs)); Thrombin-activated PARs:G12/13 (active) dissociate (in Thrombin signalling through proteinase activated receptors (PARs)); The Ligand:GPCR:Gs complex dissociates (in G alpha (s) signalling events); The Ligand:GPCR:Gi complex dissociates (in G alpha (i) signalling events); The Ligand:GPCR:Gz complex dissociates (in G alpha (z) signalling events); The Ligand:GPCR:Gq complex dissociates (in G alpha (q) signalling events); The Ligand:GPCR:G12/13 complex dissociates (in G alpha (12/13) signalling events)
Next: step 2

Reaction 2: G beta:gamma activated PI3Kgamma converts PIP2 to PIP3
Inputs: PIP2 [plasma membrane] + ATP [cytosol]
Outputs: PIP3 [plasma membrane] + ADP [cytosol]
Enzyme or catalyst: G-protein beta-gamma:PI3K gamma [plasma membrane], 1-phosphatidylinositol-4,5-bisphosphate 3-kinase activity (EC 2.7.1.153)
Biochemical and cellular studies have shown that the p101/p110 form of PI3K gamma is substantially activated by G beta:gamma in a manner that is dependent on p101.
Where:
  PIP2 = 1-phosphatidyl-1D-myo-inositol 4,5-bisphosphate(5-)
  PIP3 = 1-phosphatidyl-1D-myo-inositol 3,4,5-trisphosphate(7-)
References, PMID: 7624799
Next: step 3, step 4
Leads on, in another pathway, to: PIP3 recruits AKT to the membrane (in CD28 dependent PI3K/Akt signaling); PIP3 recruits PDPK1 to the membrane (in GPVI-mediated activation cascade)

Reaction 3: PIP3 binds to RhoA and activates it
Inputs: PIP3 + RhoA
Outputs: PIP3:RhoA
Takes place in: plasma membrane
Several guanine exchange factors (GEFs) for the Rho family of GTPases contain PH domains that bind to PIP3. RhoA protein activation is a mechanism whereby PI3K acts independently of AKT (Chong et al. 1994, Oude Weernink et al. 1997).
Where:
  PIP3:RhoA = complex of PIP3, RhoA
References, PMID: 23669310, 17245604, 7954816
Follows, from another pathway: PI3K produces PIP3 and other phosphatidyl inositides (in PI3K/AKT activation)

Reaction 4: PIP3 recruits PDK1 and AKT to the membrane
Inputs: 2 PIP3 [plasma membrane] + PDPK1 [cytosol] + AKT [cytosol]
Outputs: PDK1:AKT:PIP3 [plasma membrane]
Phosphatidylinositides generated by PI3K recruit phosphatidylinositide-dependent protein kinase 1 (PDK1) and AKT (also known as protein kinase B) to the membrane, through their PH (pleckstrin-homology) domains. The binding of PIP3 to the PH domain of AKT is the rate-limiting step in AKT activation. In mammals there are three AKT isoforms (AKT1-3) encoded by three separate genes. The three isoforms share a high degree of amino acid identity and have indistinguishable substrate specificity in vitro. However, isoform-preferred substrates in vivo cannot be ruled out. The relative expression of the three isoforms differs in different mammalian tissues: AKT1 is the predominant isoform in the majority of tissues, AKT2 is the predominant isoform in insulin-responsive tissues, and AKT3 is the predominant isoform in brain and testes. All 3 isoforms are expressed in human and mouse platelets (Yin et al. 2008; O'Brien et al. 2008). Note: all data in the pathway refer to AKT1, which is the most studied.
Where:
  AKT = any of AKT1, AKT3, AKT2
  PDK1:AKT:PIP3 = complex of 2 PIP3, AKT, PDPK1
References, PMID: 12167717, 17914025
Follows, from another pathway: PI3K alpha, beta, gamma convert PIP2 to PIP3 (in GPVI-mediated activation cascade); PI3K bound to TRAT1 phosphorylates PIP2 to PIP3 (in Downstream TCR signaling); CD28 bound PI3K phosphorylates PIP2 to PIP3 (in CD28 dependent PI3K/Akt signaling); BCAP Signalosome phosphorylates PI(4,5)P2 forming PI(3,4,5)P3 (in Antigen activates B Cell Receptor (BCR) leading to generation of second messengers); CD19 Signalosome phosphorylates PI(4,5)P2 forming PI(3,4,5)P3 (in Antigen activates B Cell Receptor (BCR) leading to generation of second messengers); PI3K produces PIP3 and other phosphatidyl inositides (in PI3K/AKT activation)

Genes (25): AKT1, AKT2, AKT3, GNB1, GNB2, GNB3, GNB4, GNB5, GNG10, GNG11, GNG12, GNG13, GNG2, GNG3, GNG4, GNG5, GNG7, GNG8, GNGT1, GNGT2, PDPK1, PIK3CG, PIK3R5, PIK3R6, RHOA